Pathway figure: Comprehensive proteomic profiling identifies the androgen receptor axis and other signaling pathways as targets of microRNAs suppressed in metastatic prostate cancer
Paper: Comprehensive proteomic profiling identifies the androgen receptor axis and other signaling pathways as targets of microRNAs suppressed in metastatic prostate cancer. Cristian Coarfa, et al. Oncogene. 2016 May 5;35(18):2345-2356. PMC5915337, F4
Possible Homo sapiens genes, matched automatically to the figure's text: KRAS, PTEN, IRS1, SMAD4, CCNE1, NOTCH1, SRC, TSC2, TSC1, CDK4, IGFBP2, EIF4E, PCNA, EEF2K, STAT5A, INPP4B, AR, MSH6, TIGAR, CCNB1, RAD51

Caption: A. Diagrammatic and pie chart representation of cell cycle, G1/S transition, AR axis and PI3K/PTEN/AKT/mTOR signaling pathways and proteins altered by expression of the SiM-miRNA mimetics in LNCaP cells. The order of the SiM-miRNAs in each pie chart follows that depicted in (B) for AR. C. Pathway analysis of the RPPA results indicates that many of the targets altered by the SiM-miRNA mimetics (at least six in the same direction) are involved in G1/S transition, DNA replication, eukaryotic translation initiation, activation of post-cap dependent binding to ribosomes, AKT and mTOR signaling. The AKT/mTOR pathway was significantly targeted, with phospho-AKT(pSer473 and Thr308), phospho-GSK3(Ser9), phospho-S6(Ser235/236 and Ser240/244), phospho-p90RSK(pThr359/Ser363) and phospho-4EBP1(pSer65, Thr37/46/70) being suppressed by SiM-miRNA mimetic transfection. Interestingly, mTOR (phospho and total) tended to be increased. D. Heatmap of RPPA results from LNCaP cells transfected with miR135a-5p mimetics in biologic triplicates for 48 hours. Each column represents a separate transfection for miR-NT (non-target miR) or miR-135a-5p.
